Organism: Ectopseudomonas mendocina (strain ymp) (Pseudomonas mendocina)

Sub-pathway: carbamoyl phosphate from L-arginine
Step 1 of 2: Arginine deiminase, gene arcA (Pmen_1108), UniProt A4XRA9, EC 3.5.3.6
  L-arginine + H2O = L-citrulline + NH4(+) [RHEA:19597]
  Location: Cytoplasm
  Evidence for the pathway: by sequence model

Pathway: L-arginine degradation via ADI pathway (amino-acid degradation) in Ectopseudomonas mendocina (strain ymp) (Pseudomonas mendocina).
